Pathway figure: Netrin-1 in diabetes
Paper: The Role of Macrophage-Derived Netrin-1 in Inflammatory Diseases. Yi Wu, et al. Biomolecules. 2025 Jul;15(7). PMC12293065, F7

Caption: The role of netrin-1 in diabetes. Netrin-1 binds to A2BR on macrophages, activates the STAT/PPARγ signaling pathway, and regulates M2 transformation in macrophages. And through factors such as TGF-β, IGF-1, and VEGF secreted by macrophages, it works synergistically with endothelial cells to promote vascular regeneration and wound healing
